Enzyme‐Primed Native Chemical Ligation Produces Autoinducing Cyclopeptides in Clostridia
Enzyme‐Primed Native Chemical Ligation Produces Autoinducing Cyclopeptides in Clostridia. Evelyn M. Molloy, et al. Angew Chem Int Ed Engl. 2021 May 3;60(19):10670-10679. PMC8251862, F1

The prototypical Agr system of Staphylococcus aureus: A) Representation of an S. aureus AIP biosynthetic gene cluster showing genes encoding the integral membrane macrocyclase (AgrB), the precursor peptide (AgrD), the cognate two‐component transduction system (AgrC‐AgrA), as well as the distal gene encoding the membrane protease (SspB). Also shown is an example of a mature staphylococcal thiolactone‐containing AIP. B) Overview of the biosynthetic pathway to staphylococcal thiolactone‐containing AIPs. The AIP is derived from an internal fragment of the ribosomally synthesized precursor peptide AgrD. First, AgrB catalyzes C‐terminal proteolysis of the follower peptide (FP) and subsequent macrocyclization, followed by secretion. Then, the N‐terminal leader peptide (LP) is removed by SspB, leaving an N‐terminal extension (NTE) of varying length. The mature AIP, which varies among strains, consists of a five‐membered thiolactone ring with a 2–4 residue NTE. In response to binding of the AIP, the sensor kinase AgrC is autophosphorylated and the signal is transduced by the response regulator AgrA leading to global alterations in gene expression.
